Gabarapl2 (MGI:MGI:1890602)
GO-CAM causal activity model. Organism: Mus musculus.

Annotated activities:
- Gabarapl2 acts causally upstream of or within intra-Golgi vesicle-mediated transport [sequence orthology: PMID 10747018]
- Gabarapl2 has protein binding; input Atg7 [physical interaction: PMID 11890701]
Other statements:
- Gabarapl2 (located in Golgi apparatus) [direct assay: PMID 10747018]
- Gabarapl2 (located in Golgi membrane) [direct assay: PMID 10747018]